Relations of Homo sapiens ELOVL6 in HumanCyc, through Pathway Commons
The pairs below are inferred automatically from reactions and complexes. Any citations are for those, not for the pair itself.

ELOVL6 catalyses a step that follows the step catalysed by ACACA [PMID 7732023, 9099716, 10677481, 11567032, 16854592, 17223360 and 10 more]; ACACB [PMID 11567032, 20952656]; ACSF3 [PMID 11567032, 21846720].
ELOVL6 catalyses a step that precedes the step catalysed by AACS [PMID 7061490, 11567032, 12623130, 19505953, 20102333, 20937905 and 2 more]; ABHD14B [PMID 11567032, 31478652]; ACAA1 [PMID 6766863, 11330072, 11567032]; ACAA2 [PMID 11567032, 18371312]; ACAT1 [PMID 5725512, 11567032, 17371050]; ACAT2 [PMID 11567032, 15733928]; ACLY [PMID 1371749, 11567032, 19505953, 20937905, 21959040, 22102020 and 6 more]; ACSF3 [PMID 11567032, 21846720]; ACSL3 [PMID 10548543, 11567032, 11889465, 12525535, 17379924, 17681178 and 5 more]; ACSL6 [PMID 10548543, 11567032, 15655248, 17379924, 17681178, 19505953 and 2 more]; ACSM1 [PMID 10434065, 11470804, 11567032]; ACSM3 [PMID 11567032]; ACSM4 [PMID 11567032]; ACSM5 [PMID 11567032]; ACSM6 [PMID 11567032]; ACSS1 [PMID 11567032]; ACSS2 [PMID 10843999, 11567032, 19505953, 20937905, 21959040]; ACSS3 [PMID 11567032]; ALDH1B1 [PMID 11567032]; ALDH3A1 [PMID 11567032]; ALDH3B1 [PMID 11567032]; ALDH3B2 [PMID 11567032]; ALDH6A1 [PMID 1527093, 10947204, 11567032]; BCKDHA [PMID 2365818, 3718468, 9621512, 11567032]; BCKDHB [PMID 2365818, 3718468, 9621512, 11567032].
ELOVL6 catalyses a step that precedes the step catalysed by CPT1A [PMID 6361812, 8132483, 9691089, 11567032, 14598172, 18175080 and 1 more]; CPT1B [PMID 6361812, 8132483, 9344464, 11567032, 14598172, 18175080 and 1 more]; CPT1C [PMID 6361812, 8132483, 11567032, 14598172, 18175080, 20591710]; CPT2 [PMID 1528846, 6361812, 8132483, 11567032, 14598172, 18175080 and 1 more]; DBT [PMID 2365818, 3718468, 9621512, 11567032]; DHTKD1 [PMID 11567032, 23141293]; DLD [PMID 2365818, 3718468, 9621512, 11567032]; HADHB [PMID 7639525, 11567032]; SCP2 [PMID 10706581, 11567032]; SLC27A4 [PMID 11567032, 15653672]; SLC27A5 [PMID 10479480, 10749848, 11567032, 11980911, 19505953, 20937905 and 1 more].
ELOVL6 controls consumption of lauroyl-CoA(4-) [PMID 11567032]; myristoyl-CoA(4-) [PMID 11567032].
ELOVL6 controls production of 3-oxopalmitoyl-CoA(4-) [PMID 11567032]; 3-oxotetradecanoyl-CoA(4-) [PMID 11567032].